EC 2.3.1.101: formylmethanofuran-tetrahydromethanopterin N-formyltransferase (BRENDA) (part 2 of 2)

Protein in Archaeoglobus lithotrophicus TF-2 / Archaeoglobus profundus DSM 5631: studied in [Vornolt 1995]

Protein in Ferroglobus placidus DSM 10642: chemolithoautotrophic [Vorholt 1997]

Protein in Methanothermus fervidus DSM 2088: ftr (Q49168) [Lehmacher 1994]

References:
[Vornolt 1995] Vornolt, J.; Kunow, J.; Stetter, K.; Thauer, R. Enzymes and coenzymes of the carbon monoxide dehydrogenase pathway for autotrophic CO2 fixation in Archaeoglobus lithotrophicus and the lack of carbon monoxide dehydrogenase in the heterotrophic A. profundus (1995), Arch. Microbiol., 163, 112-118.
[Vorholt 1997] Vorholt, J.A.; Hafenbradl, D.; Stetter, K.O.; Thauer, R.K. Pathways of autotrophic CO2 fixation and of dissimilatory nitrate reduction to N2O in Ferroglobus placidus (1997), Arch. Microbiol., 167, 19-23.
[Lehmacher 1994] Lehmacher, A. Cloning, sequencing and transcript analysis of the gene encoding formylmethanofuran: tetrahydromethanopterin formyltransferase from the hyperthermophilic Methanothermus fervidus (1994), Mol. Gen. Genet., 242, 73-80.